KCNN2 (Homo sapiens): relations recorded in HumanCyc
Pathway Commons derived these pairs by rule from the database's reactions. Any PMIDs belong to those reactions, and may not test the pair.

KCNN2 catalyses a step that follows the step catalysed by ATP1A1 [PMID 2430951, 2477373, 2559024, 2838329, 8798450, 8918259 and 64 more]; ATP1A2 [PMID 2430951, 2477373, 2559024, 2838329, 8798450, 8918259 and 64 more]; ATP1A3 [PMID 2430951, 2477373, 2559024, 2838329, 8798450, 8918259 and 64 more]; ATP1A4 [PMID 2430951, 2477373, 2559024, 2838329, 8798450, 8918259 and 64 more]; ATP1B1 [PMID 2430951, 2477373, 2559024, 2838329, 8798450, 8918259 and 64 more]; ATP1B2 [PMID 2430951, 2477373, 2559024, 2838329, 8798450, 8918259 and 64 more]; ATP1B3 [PMID 2430951, 2477373, 2559024, 2838329, 8798450, 8918259 and 64 more]; FXYD2 [PMID 2430951, 2477373, 2559024, 2838329, 8798450, 8918259 and 64 more]; NKAIN1; NKAIN2; NKAIN3; NKAIN4.
KCNN2 catalyses a step that precedes the step catalysed by ATP1A1 [PMID 2430951, 2477373, 2559024, 2838329, 8798450, 8918259 and 64 more]; ATP1A2 [PMID 2430951, 2477373, 2559024, 2838329, 8798450, 8918259 and 64 more]; ATP1A3 [PMID 2430951, 2477373, 2559024, 2838329, 8798450, 8918259 and 64 more]; ATP1A4 [PMID 2430951, 2477373, 2559024, 2838329, 8798450, 8918259 and 64 more]; ATP1B1 [PMID 2430951, 2477373, 2559024, 2838329, 8798450, 8918259 and 64 more]; ATP1B2 [PMID 2430951, 2477373, 2559024, 2838329, 8798450, 8918259 and 64 more]; ATP1B3 [PMID 2430951, 2477373, 2559024, 2838329, 8798450, 8918259 and 64 more]; FXYD2 [PMID 2430951, 2477373, 2559024, 2838329, 8798450, 8918259 and 64 more]; NKAIN1; NKAIN2; NKAIN3; NKAIN4.
KCNN2 controls transport of the chemical potassium(1+) [PMID 9023774, 9230439, 9452476, 9831708, 10025409, 10219239 and 51 more].